Kinase: CSNK1D (casein kinase 1, delta)
Species: Bos taurus
Database: PhosphoSitePlus kinase-substrate dataset
Notation: residue and position, then seven residues on each side, with modifiable residues in lower case

Substrates (2):
- FGFBP1 (fibroblast growth factor binding protein 1): S36 NRRGSKAsADESLAL in FGF-BP1 (in vitro, human kinase)
- MBP (myelin basic protein): S109 QGKGrGLsLSRFsWG in Myelin_MBP (in vitro, human kinase)
